Curated chemical-gene interactions, Comparative Toxicogenomics Database
Organism: Papio ursinus

Interactions in context:
- CYP11B1 protein affects the chemical synthesis of the compound (PMID 11196410)

Compound: Corticosterone (MeSH D003345)
